Gibberellin biosynthesis in Pisum sativum (Garden pea) (Lathyrus oleraceus)

Class: Plant hormone biosynthesis

Member: Gibberellin 2-beta-dioxygenase 1, gene GA2OX1, UniProt Q9SQ80, EC 1.14.11.13
  gibberellin A1 + 2-oxoglutarate + O2 = gibberellin A8 + succinate + CO2 [RHEA:15005]
  Cofactors: Fe cation
  Function: Catalyzes the 2-beta-hydroxylation of several biologically active gibberellins, leading to the homeostatic regulation of their endogenous level. Catabolism of gibberellins (GAs) plays a central role in plant development. Converts GA9/GA20 to GA51/GA29 and GA4/GA1 to GA34/GA8.
Member: Gibberellin 2-beta-dioxygenase 2, gene GA2OX2, UniProt Q9XHM5, EC 1.14.11.13
  gibberellin A1 + 2-oxoglutarate + O2 = gibberellin A8 + succinate + CO2 [RHEA:15005]
  Cofactors: Fe cation
Member: Gibberellin 3-beta-dioxygenase 1, gene LE, UniProt O24648, EC 1.14.11.15
  gibberellin A20 + 2-oxoglutarate + O2 = gibberellin A1 + succinate + CO2 [RHEA:10104] PMID:9238076, PMID:9286112
  Cofactors: L-ascorbate, Fe(2+)
  Function: Converts the inactive gibberellin (GA) precursors GA9 and GA20 in the bioactives gibberellins GA4 and GA1. Has a small activity on GA29, producing GA8. Unable to convert GA20 to GA5, GA5 to GA3 or GA12 to GA14. Involved in the production of bioactive GA for vegetative growth and development, but not for the 3-beta-hydroxylation of GA in developing seeds.
Member: Ent-copalyl diphosphate synthase, chloroplastic, UniProt O04408, EC 5.5.1.13
  (2E,6E,10E)-geranylgeranyl diphosphate = ent-copalyl diphosphate [RHEA:14841]
  Cofactors: Mg(2+)
  Location: Plastid, chloroplast
  Function: Catalyzes the conversion of geranylgeranyl diphosphate to the gibberellin precursor ent-copalyl diphosphate.
